Exercise-induced circadian regulation
Mus musculus pathway, WikiPathways WP544
Classified as: regulatory pathway; skeletal muscle fiber

Time- and exercise-dependent gene regulation in human skeletal muscle, http://genomebiology.com/2003/4/10/R61

Mouse genes regulated in the diurnal (inferred from human) and compared with mouse genes that display circadian regulation in mouse heart and liver (Panda 2002, Storch 2002), and SCN (Panda 2002). The 608 significantly regulated (P < 0.05) hSkM genes identified in the diurnal comparison (0800 h and 2000 h) were subjected to an additional statistical filter of absolute fold change > 20% (n = 239) and linked to mouse circadianly regulated orthologues. This pathway represents the resultant 44 putative hSkM circadianly regulated genes; L, promoter for the light-responsive element; E, E-box (Clock/Bmal1 promoter). Orthologue information is denoted to the left of the gene boxes: mHrts and mLvrs, mouse orthologue was circadianly regulated as described (Storch 2002) in mouse heart or liver, respectively; mLvrp and mSCNp, mouse orthologue was diurnally regulated as described (Panda 2002) in mouse liver or SCN, respectively.

Interactions (the order is not curated; it follows the arrows of the diagram):
1. Group object (Per2, Cry1, Cry2, Per1) -> Group object
2. Group object -| Group object (Arntl (Bmal1), Clock)
3. Nr1d1 -> Group object (Arntl (Bmal1), Clock)
4. E-Box [nucleus] drives transcription or translation of Per1 [nucleus]
5. E-Box [nucleus] drives transcription or translation of Per2 [nucleus]
6. E-Box [nucleus] drives transcription or translation of Cry1 [nucleus]
7. E-Box [nucleus] drives transcription or translation of Cry2 [nucleus]
8. E-Box [nucleus] drives transcription or translation of Rev-erba [nucleus]

Also drawn, without a connecting line: Group object (Tob1, G0s2, Eif4g2, Btg1); Group object (Zfr, Sf3a3, Hist1h2bn (H2bc15), Pura, Cbx3, Rbpms); Group object (Vapa, Sumo3, D5Ertd593e (Stbd1), Nckap1, Dazap2, Gstp2, Idi1); Group object (Pigf, Cldn5, Tubb4 (Tubb4a)); Group object (Dnaja1, Hspa8, H2-DMa); Group object (Cebpb, Nr1d2, Myf6, Ncoa4, Etv6, Bteb1 (Klf9)); Group object (Qk (Qki), Map3k7ip2 (Tab2), Gfra1); Group object (Ucp3, Gstm3, Ugp2); Group object (Oazin (Azin1), Herpud1, Ppp2cb, Ppp1r3c, D14Ertd171e (Erc2), Psma4, Sumo1)

Genes and proteins (49): Ucp3, Vapa, Bmal1, Sumo3, Per2, Cebpb, Zfr, Pigf, Gstm3, Sf3a3, H2bc15, Cry1, Tob1, Azin1, Pura, Stbd1, Herpud1, Ppp2cb, Cldn5, Nr1d2, G0s2, Eif4g2, Cry2, Clock, Myf6, Nckap1, Dnaja1, Nr1d1, Cbx3, Ncoa4, Ppp1r3c, Etv6, Ugp2, Per1, Erc2, Tubb4a, Dazap2, Gstp2, Qki, Hspa8, Tab2, Psma4, Gfra1, H2-DMa, Klf9, Btg1, Rbpms, Sumo1, Idi1

Diagram labels: Protein Modification; Metabolism; mHrts Lvrsp; mHrts; mLvrp mSCNp; mLvrs; mHrts mLvrs; Structural/Cytoskeleton; mHrts mLvrs,p; mHrts mLvrs,p mSCN; mSCNp; mLvrs,p; Signaling; Chaperone; mHrts mLvrs, mSCNp; mLvrp; Other; Cell Cycle; Nucleus; mLvrs,p SCNp; Transcription; mHrts mLvrp; mHrts mLvrs,p mSCNp; DNA/RNA Binding
References:
- Zambon AC et al. (2003) Time- and exercise-dependent gene regulation in human skeletal muscle. Genome Biol. PMID 14519196